urea cycle

Organism: Arabidopsis thaliana
Source: AraCyc 15.0

Identifier: PWY-4984
Synonyms: Krebs ornithine cycle; Krebs-Henseleit cycle
Pathway class: Nitrogen Compound Metabolism
Linked pathways: L-arginine -> superpathway of polyamine biosynthesis -> L-citrulline-nitric oxide cycle -> L-arginine biosynthesis II (acetyl cycle)
Evidence: experimental
References: PMID 13958361, 16666818, 10561504, 17651442, 7770544, 10787060, 16730327

Summary:
General background: L-arginine is an essential protein amino acid which is involved in a variety of vital cellular and developmental functions and is metabolized in several pathways, e.g. in the urea cycle (this pathway). Arginine contributes to the biosynthesis of polyamines (compare superpathway of polyamine biosynthesis), represents a storage and transport form of nitrogen and is a precursor for the formation of the signaling molecule nitric oxide (NO) (see L-citrulline-nitric oxide cycle) [PMID 13958361]. It has been shown that in plants arginine embodies the highest amount of free amino acid nitrogen which can reach up to 50% in developing seedlings [PMID 16666818]. In this cycle urea is formed from two amino groups stemming from arginine and ammonia. In comparison to ammonia urea is a rather nontoxic compound and may serve as storage compound for recyclable nitrogen.

About the pathway: Most but not all enzymes involved in the urea cycle have been characterized in plants. While information about argininosuccinate synthase and carbamoyl phosphate synthase (ammonia) remains sparse the three residual enzymes, ornithine carbamoyltransferase, argininosuccinate lyase and arginase have been distinguished in Arabidopsis thaliana.

The cDNA encoding for ornithine carbamoyltransferase (OTC) catalyzing the formation of citrulline has been identified from a T-DNA-tagged mutant [PMID 10561504] and the argininosuccinate lyase, the enzyme that reversibly converts argininosuccinate to arginine and fumarate has been partially purified from Arabidopsis [PMID 17651442]. The last step in the pathway the hydrolyzation of arginine to form ornithine under the liberation of urea is catalyzed by arginase. The enzymatic activity has bee confirmed by functional complementation of an arginase-deficient yeast mutant [PMID 7770544]. Arginase has been localized to mitochondria in soybean [PMID 10787060] which is also expected to be the case for other plants. Therefore arginine must enter the mitochondrion for further metabolization (e.g. arginase), and the resulting ornithine is exported from this organelle indicating the existence of amino acid transporters involved in the pathway. Recently mitochondrial transporters specific for arginine have been found and characterized in Arabidopsis supporting the current view of the pathway [PMID 16730327].

Reactions in order:
1. 2 ATP + hydrogencarbonate + ammonium => 2 ADP + phosphate + carbamoyl phosphate + 2 H+ (EC 6.3.4.16; RXN-13202)
   enzyme: carbamoyl-phosphate synthase, ammonia-dependent, encoded by AT1G29900.1 + AT3G27740.1; evidence: computational
2. L-ornithine + carbamoyl phosphate <=> H+ + L-citrulline + phosphate (EC 2.1.3.3; ORNCARBAMTRANSFER-RXN)
   enzyme: ornithine carbamoyltransferase, encoded by OTC (AT1G75330.1); evidence: experimental, PMID 10561504
   enzyme: ornithine carbamoyltransferase, gene not recorded; located in mitochondrion; evidence: experimental, PMID 15273293. Note: The glycine-dependent conversion of ornithine to citrulline was detected in highly purified Arabidopsis leaf mitochondria [PMID 15273292]. It was also found that the product citrulline was exported outside of mitochondria indicating of the presence of a mitochondrial citrulline transporter.
   follows step 5
3. L-aspartate + L-citrulline + ATP => H+ + L-arginino-succinate + diphosphate + AMP (EC 6.3.4.5; ARGSUCCINSYN-RXN)
   enzyme: argininosuccinate synthase, encoded by AT4G24830.1; evidence: computational
4. L-arginino-succinate => L-arginine + fumarate (EC 4.3.2.1; ARGSUCCINLYA-RXN)
   enzyme: argininosuccinate lyase, encoded by AT5G10920.1; evidence: computational
   enzyme: argininosuccinate lyase, gene not recorded; inhibited by L-arginino-succinate; Km fumarate 4500 µM; evidence: experimental, PMID 17651442
5. H2O + L-arginine => urea + L-ornithine (EC 3.5.3.1; ARGINASE-RXN)
   enzyme: arginase, encoded by ARGAH2 (AT4G08900.1); evidence: experimental, PMID 7770544, 7770520. Note: The cDNA encoding arginase (EC 3.5.3.1) has been identified in Arabidopsis thaliana. Its molecular function of catalyzing the hydrolysis of L-arginine to form urea and L-ornithine has bee confirmed by functional complementation of an arginase-deficient yeast mutant. It has been suggested that the enzyme is involved in the mobilization of storage protein nitrogen [PMID 7770544]. The relationship of this urea cycle enzyme with the urea degradation has been demonstrated by the inhibition of urease which resulted in the accumulation of urea due to the metabolic activity of arginase [PMID 7770520].
   enzyme: arginase, encoded by ARGAH1 (AT4G08870.1); evidence: experimental, PMID 18425591
   enzyme: arginase, encoded by ARGAH2 (AT4G08900.1); evidence: experimental, PMID 7770544

Genes (7): CARB, CARA, OTC, AT4G24830, AT5G10920, ARGAH1, ARGAH2
